Reaction: Reduced glutathione + 1,2-Dibromoethane <-> 2 Hydrobromic acid + Glutathione episulfonium ion (SABIO-RK)